NHLRC3
Organism: Homo sapiens
Identifier: Q5JS37
Protein name: NHL repeat-containing protein 3

Regulation collected from pathway and interaction resources:
1. FOXP3 (Forkhead box protein P3) regulates transcription of NHLRC3 [HTRIdb; PMID 20554955]

Intercellular roles and location: ecm, extracellular, intracellular, secreted